Organism: Homo sapiens
Source: UniProt keyword, keyword

Members (14):
- HP, PRDX1, PRDX2, PRDX3, PRDX4, PRDX5, PRDX6, PRXL2A, S100A9, SELENOW, SOD1, SOD3, SRXN1, TP53INP1

Category: Antioxidant